3-O-(beta-D-GlcA-(1->3)-[beta-D-GalNAc-(1->4)-beta-D-GlcA-(1->3)](n)-beta-D-GalNAc-(1->4)-beta-D-GlcA-(1->3)-beta-D-Gal-(1->3)-beta-D-Gal-(1->4)-beta-D-Xyl)-L-seryl-[protein] (cpd43412) in ModelSEED biochemistry

Formed in:
- UDPglucuronate + 3-O-([beta-D-GalNAc-(1->4)-beta-D-GlcA-(1->3)](n)-beta-D-GalNAc-(1->4)-beta-D-GlcA-(1->3)-beta-D-Gal-(1->3)-beta-D-Gal-(1->4)-beta-D-Xyl)-L-seryl-[protein] <=> UDP + H+ + 3-O-(beta-D-GlcA-(1->3)-[beta-D-GalNAc-(1->4)-beta-D-GlcA-(1->3)](n)-beta-D-GalNAc-(1->4)-beta-D-GlcA-(1->3)-beta-D-Gal-(1->3)-beta-D-Gal-(1->4)-beta-D-Xyl)-L-seryl-[protein] (rxn53805)
Consumed in:
- UDP-GalNAc + 3-O-(beta-D-GlcA-(1->3)-[beta-D-GalNAc-(1->4)-beta-D-GlcA-(1->3)](n)-beta-D-GalNAc-(1->4)-beta-D-GlcA-(1->3)-beta-D-Gal-(1->3)-beta-D-Gal-(1->4)-beta-D-Xyl)-L-seryl-[protein] <=> UDP + H+ + 3-O-([beta-D-GalNAc-(1->4)-beta-D-GlcA-(1->3)](n+1)-beta-D-GalNAc-(1->4)-beta-D-GlcA-(1->3)-beta-D-Gal-(1->3)-beta-D-Gal-(1->4)-beta-D-Xyl)-L-seryl-[protein] (rxn53806)